ArfGAPs
Organism: Homo sapiens
Source: HGNC, mainclass

Members (29):
1. ACAP1, ACAP2, ACAP3, ADAP1, ADAP2, AGAP1, AGAP11, AGAP2, AGAP3, AGAP4, AGAP5, AGAP6, AGAP7P, AGAP9, AGFG1, AGFG2, ARAP1, ARAP2, ARAP3, ARFGAP1, ARFGAP2, ARFGAP3, ASAP1, ASAP2, ASAP3, GIT1, GIT2, SMAP1, SMAP2